FOSL2: innate immunity interactions
Curated in InnateDB. Organism: Homo sapiens.

JUND and FOSL2 (FRA2) physically associate with the IL5 promoter (complex assembly; FOSL2 DNA, IL5 DNA). electrophoretic mobility supershift assay, T cell, acute lymphoblastic leukemia cell, PMID 12354764
STAT5A physically associates with FOSL2 gene (physical association; FOSL2 DNA). chromatin immunoprecipitation assay, T cell, peripheral blood mononuclear cell, PMID 24587342
STAT5B physically associates with FOSL2 gene (physical association; FOSL2 DNA). chromatin immunoprecipitation assay, T cell, peripheral blood mononuclear cell, PMID 24587342